Category: Ductal cells
Organism: Homo sapiens
Source: PanglaoDB, cell type

Members (43):
- AKR1C3, ALDH1A3, AMBP, ANXA4, AQP1, CCL2, CFB, CFTR, CLDN1, CLDN10, CLDN4, CTSH, CXCL2, DCDC2, DEFB1, GDF15, HHEX, HNF1B, KRT19, KRT20, KRT7, LAMB3, LGALS4, MMP7, MUC1, ONECUT1, PDLIM3, PDX1, PERP, PIGR, S100A10, SERPINA3, SERPINA5, SERPING1, SLC3A1, SLPI, SPP1, TACSTD2, TFF1, TFF2, TSPAN8, VTCN1, WFDC2